Cell-type-specific effects of CD40-CD154 signaling in transplantation immunity
The CD40-CD154 axis in transplantation: from immunobiology to therapeutic targeting. Kunxiong Wang, et al. Front Immunol. 2026 May 28;17(NA). PMC13253468, F3

Cell-type-specific effects of CD40-CD154 signaling in transplantation immunity. This schematic summarizes the cell-type-specific functions of the CD40-CD154 pathway in transplantation. Activated CD4+ T cell-derived CD154 engages CD40 on multiple immune and graft-resident cell types, promoting dendritic cell licensing, B-cell activation and donor-specific antibody production, effector T-cell responses, macrophage inflammatory activation, platelet-derived soluble CD154 release, endothelial activation, fibrosis, vascular remodeling, and parenchymal injury, while weakening regulatory T-cell-associated tolerance. Consistent with recent findings, CD40 is now depicted on T cells (Th40 cells) to indicate their potential as direct effectors, and CD154 is shown on APCs to represent non-canonical expression. Collectively, these effects amplify graft inflammation and chronic allograft injury

Candidate Homo sapiens genes, from OCR of the figure and alias matching: APC, CD4, CD40, APCS
